Therapeutic targeting of oncogenic HH/GLI signaling in cancer cells resistant to SMOi
Next-Generation Hedgehog/GLI Pathway Inhibitors for Cancer Therapy. Elisabeth Peer, et al. Cancers (Basel). 2019 Apr;11(4):538. PMC6520835, F3

Therapeutic targeting of oncogenic HH/GLI signaling in cancer cells resistant to SMOi. Summary of targeting options to block pathways and signaling mechanisms accounting for SMO-independent GLI activation and SMOi resistance development. GF: Growth factor.

Text mining of the figure suggests these Homo sapiens genes: SUFU, SMO, IL6, EGF, DYRK1B, MTOR, APC, GPR161, HES1, STAT3, JUN, BRD4
